Functional interaction network of the final set of 50 genes prioritized with the consensus strategy and 100 additional interacting genes
Efficient and biologically relevant consensus strategy for Parkinson’s disease gene prioritization. Maykel Cruz-Monteagudo, et al. BMC Med Genomics. 2016;9:12. PMC4784386, F4

Functional interaction network of the final set of 50 genes prioritized with the consensus strategy and 100 additional interacting genes. Each gene node was labeled in order to differentiate those genes in the 50 genes prioritized with the consensus strategy from the 100 additional interacting genes (labeled in gray). Genes with direct, indirect and no literature evidences of association with PD among the 50 genes prioritized with the consensus strategy were labeled in red, yellow and blue, respectively. Those genes among the 100 additional interacting genes included in the KEGG PD pathway were labeled in green

Automatic matches of the figure's words to Homo sapiens gene names (unchecked): RCN2, SHOC2, NDUFA2, NDUFA12, PDHX, ROBO1, NDUFS1, DBT, DLD, DLST, OGDH, SRP54, SRP19, GOT2, CS, DLAT, SNRPF, RPE, SRP14, SNRPC, SNRPG, SRP68, MCM3, ORC2, GTF2H1, GTF2E1, CDC6, SNRPA, SNRNP200, CHMP2A, ORC1, ERCC3, MCM4, GTF2E2, CIRBP, CHMP4C, CHMP4B, SRSF2, PRPF8, ORC4, MCM5, SF3A2, MNAT1, DBF4, MCM7, LRWD1, SNRPA1, ERCC2, NCBP1, SNRPB, CHMP3, NCBP2, ORC3, CHMP1A, MAGOH, PPARA, AGL, TRPC1, TH, EZH2, FYN, SNCA, PYGL, PYGB, CSNK2A1, DLK1, DRD2, CBX4, AGT, PPARG, SLC25A20, GBE1, CBX7, APP, PHC2, RGS4, RNF2, CPT1B, HNF4A, ESRRA, NRF1, SET
